Organism: Homo sapiens

Regulation collected from pathway and interaction resources:
- STX1A (Syntaxin-1A) inhibits [this gene product] [BioGRID, HINT, HPRD, Lit-BM-17, SPIKE, Wang; PMID 20489724, 10954418, 11832227, 30610939, 7961655, 8663154, 9852078, 10373452, 11509230, 17363971, 7622514, 7768895, 9556632, 10195194, 10449403, 11524423, 16169070, 7553862]
- VAMP2 (Vesicle-associated membrane protein 2) activates [this gene product] [HINT, HPRD, Lit-BM-17, Wang; PMID 11832227, 21785414, 30610939, 9030619, 7961655, 11524423, 22890573]
- PRKCA (Protein kinase C alpha type) activates (majority of sources) or inhibits [this gene product] [Cui2007, HPRD, HPRD-phos, Kinexus, PhosphoPoint, PhosphoSite, SIGNOR, Wang, iPTMnet; PMID 12459461, 15277518, 17325194, 22311984, 18171919]
- SYT1 (Synaptotagmin-1) activates [this gene product] [BioGRID, Cui2007, HINT, HPRD, SIGNOR, Wang; PMID 10692432, 12062043, 26030874, 30610939, 16679567]
- SNAPIN (SNARE-associated protein Snapin) activates (majority of sources) or inhibits [this gene product] [Cui2007, HINT, HPRD, SIGNOR, Wang; PMID 10195194, 22890573, 18167355]
- STXBP1 (Syntaxin-binding protein 1) activates [this gene product] [HINT, SPIKE, Wang; PMID 30579835, 30610939, 16189514]
- PRKACA (cAMP-dependent protein kinase catalytic subunit alpha) acts on [this gene product] [HPRD, HPRD-phos, PhosphoPoint, PhosphoSite, SIGNOR, iPTMnet; PMID 12459461, 18171919]
- STXBP6 (Syntaxin-binding protein 6) inhibits [this gene product] [Cui2007, HPRD, SPIKE, Wang; PMID 12145319, 16189514]
- CADPS (Calcium-dependent secretion activator 1) activates [this gene product] [SIGNOR; PMID 24363652]
- CADPS2 (Calcium-dependent secretion activator 2) activates [this gene product] [SIGNOR; PMID 24363652]
- GNRHR (Gonadotropin-releasing hormone receptor) activates [this gene product] [SPIKE; PMID 17293448]
- NSF (Vesicle-fusing ATPase) inhibits [this gene product] [SIGNOR; PMID 16679567]
- RIMS1 (Regulating synaptic membrane exocytosis protein 1) activates [this gene product] [Cui2007, HPRD, Wang; PMID 11438521]
- Signalling regulators without a cited paper, each activates [this gene product]: RAB3A, RAB3GAP2, SLC17A7, SLC18A2, SLC18A3, UNC13B [Wang]
- AR (Androgen receptor) regulates transcription of [this gene product] [HTRIdb; PMID 20610535]
- FOSB+JUN complex induces transcription of [this gene product] [ExTRI, NTNU.Curated; PMID 18194215]
- FOSB+JUNB complex induces transcription of [this gene product] [ExTRI, NTNU.Curated; PMID 18194215]
- FOSB+JUND complex induces transcription of [this gene product] [ExTRI, NTNU.Curated; PMID 18194215]
- FOSL1+JUN complex induces transcription of [this gene product] [ExTRI, NTNU.Curated; PMID 18194215]
- FOSL1+JUNB complex induces transcription of [this gene product] [ExTRI, NTNU.Curated; PMID 18194215]
- FOSL1+JUND complex induces transcription of [this gene product] [ExTRI, NTNU.Curated; PMID 18194215]
- FOSL2+JUN complex induces transcription of [this gene product] [ExTRI, NTNU.Curated; PMID 18194215]
- FOSL2+JUNB complex induces transcription of [this gene product] [ExTRI, NTNU.Curated; PMID 18194215]
- FOSL2+JUND complex induces transcription of [this gene product] [ExTRI, NTNU.Curated; PMID 18194215]
- FOS+JUN complex induces transcription of [this gene product] [ExTRI, NTNU.Curated; PMID 18194215]
- FOS+JUNB complex induces transcription of [this gene product] [ExTRI, NTNU.Curated; PMID 18194215]
- FOS+JUND complex induces transcription of [this gene product] [ExTRI, NTNU.Curated; PMID 18194215]
- JUN complex induces transcription of [this gene product] [ExTRI, NTNU.Curated; PMID 18194215]
- JUN (Transcription factor Jun) induces transcription of [this gene product] [NTNU.Curated; PMID 18194215]
- JUNB complex induces transcription of [this gene product] [ExTRI, NTNU.Curated; PMID 18194215]
- JUNB+JUND complex induces transcription of [this gene product] [ExTRI, NTNU.Curated; PMID 18194215]
- JUND complex induces transcription of [this gene product] [ExTRI, NTNU.Curated; PMID 18194215]
- JUN+JUNB complex induces transcription of [this gene product] [ExTRI, NTNU.Curated; PMID 18194215]
- JUN+JUND complex induces transcription of [this gene product] [ExTRI, NTNU.Curated; PMID 18194215]
- LEF1 (Lymphoid enhancer-binding factor 1) induces transcription of [this gene product] [ExTRI, NTNU.Curated; PMID 18194215]
- SP1 (Transcription factor Sp1) induces transcription of [this gene product] [ExTRI, JASPAR, TRRUST, DoRothEA confidence C; PMID 18194215]
- hsa-miR-641 targets the mRNA of [this gene product] [miRTarBase; PMID 24391914]
- Phosphorylation at Ser28 by PRKACA [PhosphoSite]
- Phosphorylation at Thr29 by PRKACA [PhosphoSite]
- Phosphorylation at Thr138 by PRKCA [HPRD, KEA, PhosphoSite, SIGNOR; PMID 12459461]; PRKACA [HPRD, KEA, PhosphoSite, SIGNOR; PMID 12459461]
- Phosphorylation at Ser187 by PRKCA [HPRD, KEA, PhosphoSite, SIGNOR; PMID 12459461, 15277518, 18171919]; PRKACA [PhosphoSite]
- Binding partners, no direction known: CACNA1A [Cui2007, Wang]; CAV1 [Cui2007, Wang]; CPLX1 [Cui2007, DIP, HINT, IntAct, Lit-BM-17, Wang; PMID 21785412, 21785414, 11832227, 12200427]; ITSN1 [HINT, HPRD, Lit-BM-17, SPIKE; PMID 10373452, 35914814, 16874303]; KIF5B [HPRD, Lit-BM-17; PMID 12475239]; OTOF [SPIKE; PMID 17055430, 18287496, 19004828]; PRRT2 [HPRD, SPIKE; PMID 16169070, 17145710]; SRCIN1 [HPRD, Lit-BM-17; PMID 10625663]; STX11 [HPRD, HuRI, IntAct, SPIKE; PMID 16169070, 16189514]; STX3 [Cui2007, HINT, HPRD, Wang; PMID 8663154, 9852078, 7768895]; STX4 [HINT, HPRD, SPIKE; PMID 10194441, 8663154, 9852078, 8760387, 9168999, 16189514]; SYT9 [HPRD, SPIKE; PMID 12062043, 16189514]; TRIM9 [HPRD, SPIKE; PMID 11524423, 16189514]; VAMP1 [Cui2007, Wang]; ZDHHC17 [HINT, HPRD, SPIKE; PMID 15603740, 28757145, 17145710]

Intercellular roles and location: intracellular, plasma membrane
SIGNOR pathways: Neurotransmitters release

Target: SNAP25
Identifier: P60880
Protein name: Synaptosomal-associated protein 25